# Atp6v0c, ATPase, H+ transporting, lysosomal V0 subunit C (Mus musculus)

Lipid-related gene in the LIPID MAPS Proteome Database (LMP004865). Gene ID 11984. UniProt P63082.

Synonyms: Atp6c; Atp6c2; Atp6l; Atpl; Atpl-rs1; PL16; VATL; Vma3
Map Location: 17 A3.3 17
Similarity: Belongs to the V-ATPase proteolipid subunit family.
GO function: hydrogen-exporting ATPase activity, phosphorylative mechanism (ISA)
GO process: ATP hydrolysis coupled proton transport (IEA); lysosomal lumen acidification (TAS); positive regulation of Wnt signaling pathway (IEA); vacuolar acidification (TAS)
GO component: extracellular vesicular exosome (IEA); integral component of membrane (IEA); lysosomal membrane (IEA); proton-transporting V-type ATPase, V0 domain (IEA); vacuolar proton-transporting V-type ATPase complex (TAS)
Domains: V-ATPase proteolipid subunit; V-ATPase proteolipid subunit C, eukaryotic; V-ATPase proteolipid subunit C-like domain